Hmga1 mouse PMID:15713121
Organism: Mus musculus
Type: Gene Ontology causal activity model
Gene products: Hmga1, Rag2

Activities:
1. activity of Hmga1 [PMID 15713121]
   occurs in: embryonic stem cell [PMID 15713121]
   is causally upstream of or within step 2 (gene expression) [PMID 15713121]
2. gene expression
   input: Rag2 [PMID 15713121]
3. activity of Hmga1 [PMID 15713121]
   occurs in: yolk sac [PMID 15713121]
   is causally upstream of or within step 4 (gene expression) [PMID 15713121]
4. gene expression
   input: Rag2 [PMID 15713121]
5. activity of Hmga1 [PMID 15713121]
   occurs in: fibroblast [PMID 15713121]
   is causally upstream of or within step 6 (gene expression) [PMID 15713121]
6. gene expression
   input: Rag2 [PMID 15713121]
7. activity of Hmga1 [PMID 15713121]
   is causally upstream of or within lymphoid progenitor cell differentiation [PMID 15713121]
8. RNA polymerase II core promoter sequence-specific DNA binding, enabled by Hmga1 [PMID 15713121]